MCEE (Homo sapiens): relations recorded in PANTHER
These relations were computed from reaction records, so a cited paper may support only one of the underlying steps.

MCEE catalyses a step that follows the step catalysed by PCCA [PMID 3460076, 6765947, 8188292, 8434582, 11481338, 13752080 and 2 more]; PCCB [PMID 3460076, 6765947, 8188292, 8434582, 11481338, 13752080 and 2 more].
MCEE catalyses a step that precedes the step catalysed by MMUT [PMID 1346616, 1670635, 1970180, 1977311, 2567699, 7909321 and 13 more].